Other reactions (part 22 of 36)

ModelSEED model template for human. Each reaction is followed by the functional roles that bring it into a model.

H2O + L-Ascorbate => L-Sorbosonate (rxn22394; gapfilling)
5-Dehydrogluconate <=> Glycolaldehyde + L-threo-tetruronate (rxn22395; gapfilling)
L-threo-tetruronate => Tartrate (rxn22396; gapfilling)
H2O + Nitrous oxide + NAD-P-OR-NOP <=> H+ + 2 NO + NADH-P-OR-NOP (rxn22397; gapfilling)
UDP-galactose + N-acetyl-beta-D-galactosaminyl-(1-3)-beta-D-galactosyl-(1-4)-beta-D-glucosyl-(1&harr,1)-ceramide <=> UDP + H+ + beta-D-galactosyl-(1,4)-N-acetyl-D-galactosaminyl-(1-3)-beta-D-galactosyl-1,4-D-glucosyl-(1&harr,1)-ceramide (rxn22398; gapfilling)
UDP-galactose + Glucosyl-Cermaides <=> UDP + H+ + Lactosyl-Ceramides (rxn22401; gapfilling)
Prostaglandin H2 + Red-Thioredoxin <=> PGF2a + Ox-Thioredoxin (rxn22405; gapfilling)
Cholesterol + UDP-GLUCOSE <=> UDP + H+ + Cholesteryl-beta-D-glucoside (rxn22416; gapfilling)
2 NO + Menaquinols <=> H2O + Nitrous oxide + Menaquinones (rxn22424; gapfilling)
2 H+ + Nitrous oxide + 2 Cytochromes-C-Reduced => H2O + N2 + 2 Cytochromes-C-Oxidized (rxn22446; gapfilling)
NADP + 3-Dehydroshikimate <=> NADPH + H+ + 3,5-didehydroshikimate (rxn22448; gapfilling)
2 NADPH + O2 + Vernolic acid => H2O + 2 NADP + 9,10-12,13-Diepoxyoctadecanoate (rxn22452; gapfilling)
2 NADPH + O2 + Linolenate => H2O + 2 NADP + 9,10-epoxyoctadeca-12,15-dienoate (rxn22454; gapfilling)
2 NADPH + O2 + Linolenate => H2O + 2 NADP + 12,13-epoxyoctadeca-9,15-dienoate (rxn22456; gapfilling)
2 NADPH + O2 + Linolenate => H2O + 2 NADP + 15,16-epoxyoctadeca-9,12-dienoate (rxn22458; gapfilling)
H2O + 15,16-epoxyoctadeca-9,12-dienoate <=> 15,16-dihydroxyoctadeca-9,12-dienoate (rxn22460; gapfilling)
H2O + 9,10-epoxyoctadeca-12,15-dienoate <=> 9,10-dihydroxyoctadeca-12,15-dienoate (rxn22461; gapfilling)
H2O + 12,13-epoxyoctadeca-9,15-dienoate <=> 12,13-dihydroxyoctadeca-9,15-dienoate (rxn22462; gapfilling)
2 NADPH + O2 + Oleate => H2O + 2 NADP + cis-9,10-Epoxystearic acid (rxn22463; gapfilling)
7-Cyano-7-deazaguanine + Guanine15-in-tRNA-with-GUN-anticodon <=> Guanine + tRNA-PreQ0 (rxn22465; gapfilling)
H2O + L-Glutamine + tRNA-PreQ0 <=> L-Glutamate + tRNA-archaeosine (rxn22466; gapfilling)
L-Rhamnose <=> L-Rhamnofuranose (rxn22467; gapfilling)
PRPP + 7-Cyano-7-deazaguanine => PPi + 5-phospho-alpha-D-ribose-1-preQ0 (rxn22468; gapfilling)
GTP + L-Aspartate + [(1R,2R,3S,4S)-4-{5-cyano-4-oxo-3H-pyrrolo[2,3-d]pyrimidin-7-yl}-2,3-dihydroxycyclopentyl]methyl phosphate => Phosphate + GDP + H+ + 2-({5-cyano-7-[(1S,2S,3R,4R)-2,3-dihydroxy-4-[(phosphonatooxy)methyl]cyclopentyl]-3H,4H-pyrrolo[2,3-d]pyrimidin-4-yl}amino)butanedioate (rxn22470; gapfilling)
2-({5-cyano-7-[(1S,2S,3R,4R)-2,3-dihydroxy-4-[(phosphonatooxy)methyl]cyclopentyl]-3H,4H-pyrrolo[2,3-d]pyrimidin-4-yl}amino)butanedioate <=> Fumarate + toyocamycin phosphate (rxn22471; gapfilling)
H2O + toyocamycin phosphate <=> Phosphate + ahygroscopin-B (rxn22472; gapfilling)
2 NADPH + O2 + Docosanoate => H2O + 2 NADP + 22-Hydroxydocosanoate (rxn22473; gapfilling)
NADP + 22-Hydroxydocosanoate <=> NADPH + H+ + 22-Oxo-docosanoate (rxn22476; gapfilling)
H2O + NADP + 22-Oxo-docosanoate <=> NADPH + 2 H+ + Docosanedioate (rxn22477; gapfilling)
NADP + L-Rhamnofuranose <=> NADPH + H+ + L-Rhamno-1,4-lactone (rxn22478; gapfilling)
H2O + 2 NADPH + ahygroscopin-B => 2 NADP + 2 H+ + 7-deazaadenosine-7-carboxamide (rxn22479; gapfilling)
S-Adenosyl-L-methionine + 2-heptaprenyl-6-hydroxyphenol <=> S-Adenosyl-homocysteine + H+ + 2-methoxy-6-(all-trans-heptaprenyl)phenol (rxn22481; gapfilling)
S-Adenosyl-L-methionine + 2-decaprenyl-6-hydroxyphenol <=> S-Adenosyl-homocysteine + H+ + 2-methoxy-6-(all-trans-decaprenyl)phenol (rxn22482; gapfilling)
S-Adenosyl-L-methionine + 2-nonaprenyl-6-hydroxyphenol <=> S-Adenosyl-homocysteine + H+ + 2-methoxy-6-(all-trans-nonaprenyl)phenol (rxn22483; gapfilling)
ATP + CoA + ABEE <=> ADP + Phosphate + PABA -CoA (rxn22484; gapfilling)
Succinyl-CoA + Mesaconate <=> Succinate + Mesaconyl-CoA (rxn22497; gapfilling)
H2O + Rhamnogalacturonans-I <=> L-Rhamnose-rhamnogalacturonan + Rhamnogalacturonan-D-galacturonate (rxn22498; gapfilling)
H2O + Rhamnogalacturonans-I <=> Delta-GalA-rhamnogalacturonan + Rhamnogalacturonan-L-Rhamnose (rxn22499; gapfilling)
H2O + 2-O-(4-deoxy-beta-L-threo-hex-4-enopyranuronosyl)-alpha-L-rhamnopyranose <=> alpha-L-Rhamnose + 5-keto-4-deoxyuronate (rxn22501; gapfilling)
H2O + D-galacturonate-rhamnogalacturonan <=> galacturonate + L-Rhamnose-rhamnogalacturonan (rxn22502; gapfilling)
H2O + L-Rhamnose-rhamnogalacturonan <=> beta-L-Rhamnose + D-galacturonate-rhamnogalacturonan (rxn22503; gapfilling)
H2O + 4-Deoxy-beta-D-gluc-4-enuronosyl-(1,3)-N-acetyl-D-galactosamine 6-sulfate <=> N-Acetyl-D-galactosamine 6-sulfate + 5-keto-4-deoxyuronate (rxn22504; gapfilling)
H2O + 4-Deoxy-beta-D-gluc-4-enuronosyl-(1,3)-N-acetyl-D-galactosamine <=> N-Acetyl-beta-D-galactosamine + 5-keto-4-deoxyuronate (rxn22505; gapfilling)
Starch <=> Cyclodextrins (rxn22506; gapfilling)
2 NADPH + HYDROXYLATED-TETRAKETIDE-PYRONE <=> 2 NADP + POLY-HYDROXYLATED-TETRAKETIDE-PYRONE (rxn22508; gapfilling)
3 H+ + 3 Malonyl-CoA + HYDROXY-ACYL-COA <=> 4 CoA + 3 CO2 + HYDROXYLATED-TETRAKETIDE-PYRONE (rxn22509; gapfilling)
ATP + CoA + IN-CHAIN-HYDROXY-FATTY-ACID <=> PPi + AMP + HYDROXY-ACYL-COA (rxn22510; gapfilling)
ATP + CoA + OMEGA-HYDROXY-FATTY-ACID <=> PPi + AMP + HYDROXY-ACYL-COA (rxn22511; gapfilling)
2 NADPH + O2 + Fatty-Acids <=> H2O + 2 NADP + IN-CHAIN-HYDROXY-FATTY-ACID (rxn22512; gapfilling)
H2O + H+ + Maltodextrins <=> Maltose + alpha-D-Glucose (rxn22513; gapfilling)
S-Adenosyl-L-methionine + Thiocyanate => S-Adenosyl-homocysteine + methyl thiocyanate (rxn22514; gapfilling)
H2O + Starch <=> Maltose + D-Glucose + Maltodextrins (rxn22515; gapfilling)
alpha-D-Glucose => Maltose (rxn22517; gapfilling)
2 H2O + CTP => 2 Phosphate + CMP + 2 H+ (rxn22519; gapfilling)
H2O + ATP + Maltodextrins <=> Phosphate + AMP + 6-Phosphogluco-Maltodextrins (rxn22520; gapfilling)
H2O + ATP + 6-Phosphogluco-Maltodextrins <=> Phosphate + AMP + Poly-6-Phosphogluco-Maltodextrins (rxn22522; gapfilling)
Indoleacetate <=> Indole-3-carboxylate (rxn22529; gapfilling)
L-Ascorbate + indol-3-ylmethylisothiocyanate <=> Thiocyanate + ascorbigen (rxn22530; gapfilling)
4-O-Methyl-myo-inositol <=> D-Pinitol (rxn22531; gapfilling)
NADPH + O2 + H+ + ABEE => H2O + NADP + 4-hydroxylaminobenzoate (rxn22533; gapfilling)
O2 + 4-hydroxylaminobenzoate <=> H2O + 4-Nitrobenzoic acid (rxn22534; gapfilling)
NAD + 2 H2 + 2 Oxidized-ferredoxins => NADH + 3 H+ + 2 Reduced-ferredoxins (rxn22535; gapfilling)
O2 + Methane + Reduced-Quinones <=> H2O + Methanol + Quinones (rxn22537; gapfilling)
Ureidoglycine + 2-Oxo-carboxylates <=> Oxalurate + L-Amino-Acids (rxn22630; gapfilling)
2 H2O + 4,4'-Diapolycopenedial + 2 Acceptor <=> 2 H+ + 4,4'-diapolycopen-4,4'-dioic acid + 2 Donor-H2 (rxn22632; gapfilling)
UDP-galactose + Ceramidetrihexoside <=> UDP + H+ + Lactotetraosylceramides (rxn22636; gapfilling)
GTP + H+ + D-Glucosamine1-phosphate <=> PPi + GDP-D-glucosamine (rxn22641; gapfilling)
Acetyl-CoA + GDP-D-glucosamine => CoA + H+ + GDP-N-acetyl-D-glucosamine (rxn22642; gapfilling)
NAD + H+ + GDP-N-acetyl-D-glucosamine <=> H2O + NADH + GDP-2-acetamido-2,6-dideoxy-alpha-D-xylo-hexos-4-ulose (rxn22643; gapfilling)
L-Glutamate + GDP-2-acetamido-2,6-dideoxy-alpha-D-xylo-hexos-4-ulose <=> 2-Oxoglutarate + GDP-4-amino-4,6-dideoxy-alpha-D-N-acetylglucosamine (rxn22644; gapfilling)
Acetyl-CoA + GDP-4-amino-4,6-dideoxy-alpha-D-N-acetylglucosamine => CoA + H+ + GDP-2,4-diacetamido-2,4,6-trideoxy-alpha-D-glucopyranose (rxn22645; gapfilling)
H2O + GDP-2,4-diacetamido-2,4,6-trideoxy-alpha-D-glucopyranose => GDP + H+ + 2,4-diacetamido-2,4,6-trideoxy-D-mannopyranose (rxn22646; gapfilling)
(Z)-4-Hydroxyphenylacetaldehyde-oxime => H2O + 4-Hydroxybenzyl cyanide (rxn22651; gapfilling)
9,9'-Di-cis-zeta-carotene + 2 ETR-Quinones <=> 7,9,7',9'-Tetra-cis-lycopene + 2 ETR-Quinols (rxn22652; gapfilling)
UDP-galactose + D-Galactosyl-12-diacyl-glycerols <=> UDP + H+ + Galactosyl-galactosyl-diacyl-glycerols (rxn22687; gapfilling)
UDP-galactose + 1-(9Z-octadecenoyl)-2-hexadecanoyl-3-O-beta-D-galactosyl-sn-glycerol <=> UDP + H+ + 1-18:1-2-16:0-digalactosyldiacylglycerol (rxn22688; gapfilling)
UDP-galactose + 1-(9Z,12Z-octadecadienoyl)-2-(7Z,10Z-hexadecadienoyl)-3-O-beta-D-galactosyl-sn-glycerol <=> UDP + H+ + 1-(9Z,12Z-octadecadienoyl)-2-(7Z,10Z-hexadecadienoyl)-3-O-[alpha-D-galactosyl-(1->6)-O-beta-D-galactosyl]-sn-glycerol (rxn22689; gapfilling)
UDP-galactose + 1-(9Z,12Z,15Z-octadecatrienoyl)-2-(7Z,10Z,13Z-hexadecatrienoyl)-3-O-beta-D-galactosyl-sn-glycerol <=> UDP + H+ + 1-(9Z,12Z,15Z-octadecatrienoyl)-2-(7Z,10Z,13Z-hexadecatrienoyl)-3-O-[alpha-D-galactosyl-(1->6)-O-beta-D-galactosyl]-sn-glycerol (rxn22690; gapfilling)
UDP-galactose + 1-(9Z,12Z-octadecadienoyl)-2-hexadecanoyl-3-O-beta-D-galactosyl-sn-glycerol <=> UDP + H+ + 1-18:2-2-16:0-digalactosyldiacylglycerol (rxn22691; gapfilling)
UDP-galactose + 1-(9Z,12Z,15Z-octadecatrienoyl)-2-hexadecanoyl-3-O-beta-D-galactosyl-sn-glycerol <=> UDP + H+ + 1-18:3-2-16:0-digalactosyldiacylglycerol (rxn22692; gapfilling)
UDP-galactose + 1-(9Z,12Z,15Z-octadecatrienoyl)-2-(7Z-hexadecenoyl)-3-O-beta-D-galactosyl-sn-glycerol <=> UDP + H+ + 1-(9Z,12Z,15Z-octadecatrienoyl)-2-(7Z-hexadecenoyl)-3-O-[alpha-D-galactosyl-(1->6)-O-beta-D-galactosyl]-sn-glycerol (rxn22693; gapfilling)
UDP-galactose + 1-(9Z,12Z,15Z-octadecatrienoyl)-2-(7Z,10Z-hexadecadienoyl)-3-O-beta-D-galactosyl-sn-glycerol <=> UDP + H+ + 1-(9Z,12Z,15Z-octadecatrienoyl)-2-(7Z,10Z-hexadecadienoyl)-3-O-[alpha-D-galactosyl-(1->6)-O-beta-D-galactosyl]-sn-glycerol (rxn22694; gapfilling)
UDP-galactose + 1-(9Z,12Z-octadecadienoyl)-2-(7Z,10Z,13Z-hexadecatrienoyl)-3-O-beta-D-galactosyl-sn-glycerol <=> UDP + H+ + 1-(9Z,12Z-octadecadienoyl)-2-(7Z,10Z,13Z-hexadecatrienoyl)-3-O-[alpha-D-galactosyl-(1->6)-O-beta-D-galactosyl]-sn-glycerol (rxn22695; gapfilling)
UDP-galactose + 1-18:0-2-18:1-monogalactosyldiacylglycerol <=> UDP + H+ + 1-18:0-2-18:1-digalactosyldiacylglycerol (rxn22696; gapfilling)
UDP-galactose + 1-18:0-2-18:2-monogalactosyldiacylglycerol <=> UDP + H+ + 1-18:0-2-18:2-digalactosyldiacylglycerol (rxn22697; gapfilling)
UDP-galactose + 1,2-(9Z-octadecenoyl)-3-O-beta-D-galactosyl-sn-glycerol <=> UDP + H+ + 1,2(9Z-octadecenoyl)-3-O-[alpha-D-galactosyl-(1->6)-O-beta-D-galactosyl]-sn-glycerol (rxn22698; gapfilling)
UDP-galactose + 1-18:0-2-18:3-monogalactosyldiacylglycerol <=> UDP + H+ + 1-18:0-2-18:3-digalactosyldiacylglycerol (rxn22699; gapfilling)
UDP-galactose + 1-(9Z-octadecenoyl)-2-(9Z,12Z-octadecadienoyl)-3-O-beta-D-galactosyl-sn-glycerol <=> UDP + H+ + 1-(9Z-octadecenoyl)-2-(9Z,12Z-octadecadienoyl)-3-O-[alpha-D-galactosyl-(1->6)-O-beta-D-galactosyl]-sn-glycerol (rxn22700; gapfilling)
UDP-galactose + 1-(9Z-octadecenoyl)-2-(9Z,12Z,15Z-octadecatrienoyl)-3-O-beta-D-galactosyl-sn-glycerol <=> UDP + H+ + 1-(9Z-octadecenoyl)-2-(9Z,12Z,15Z-octadecatrienoyl)-3-O-[alpha-D-galactosyl-(1->6)-O-beta-D-galactosyl]-sn-glycerol (rxn22701; gapfilling)
UDP-galactose + 1-20:0-2-18:3-monogalactosyldiacylglycerol <=> UDP + H+ + 1-20:0-2-18:3-digalactosyldiacylglycerol (rxn22702; gapfilling)
UDP-galactose + 1-(11Z-eicosenoyl)-2-(9Z,12Z-octadecadienoyl)-3-O-beta-D-galactosyl-sn-glycerol <=> UDP + H+ + 1-(11Z-eicosenoyl)-2-(9Z,12Z-octadecadienoyl)-3-O-[alpha-D-galactosyl-(1->6)-O-beta-D-galactosyl]-sn-glycerol (rxn22703; gapfilling)
UDP-galactose + 1-(11Z-eicosenoyl)-2-(9Z,12Z,15Z-octadecatrienoyl)-3-O-beta-D-galactosyl-sn-glycerol <=> UDP + H+ + 1-(11Z-eicosenoyl)-2-(9Z,12Z,15Z-octadecatrienoyl)-3-O-[alpha-D-galactosyl-(1->6)-O-beta-D-galactosyl]-sn-glycerol (rxn22704; gapfilling)
UDP-galactose + 1-(11Z,14Z-eicosadienoyl)-2-(9Z,12Z-octadecadienoyl)-3-O-beta-D-galactosyl-sn-glycerol <=> UDP + H+ + 1-(11Z,14Z-eicosadienoyl)-2-(9Z,12Z-octadecadienoyl)-3-O-[alpha-D-galactosyl-(1->6)-O-beta-D-galactosyl]-sn-glycerol (rxn22705; gapfilling)
UDP-galactose + 1-(11Z,14Z-eicosadienoyl)-2-(9Z,12Z,15Z-octadecatrienoyl)-3-O-beta-D-galactosyl-sn-glycerol <=> UDP + H+ + 1-(11Z,14Z-eicosadienoyl)-2-(9Z,12Z,15Z-octadecatrienoyl)-3-O-[alpha-D-galactosyl-(1->6)-O-beta-D-galactosyl]-sn-glycerol (rxn22706; gapfilling)
UDP-galactose + 1-(11Z,14Z,17Z-eicosatrienoyl)-2-(9Z,12Z,15Z-octadecatrienoyl)-3-O-beta-D-galactosyl-sn-glycerol <=> UDP + H+ + 1-(11Z,14Z,17Z-eicosatrienoyl)-2-(9Z,12Z,15Z-octadecatrienoyl)-3-O-[alpha-D-galactosyl-(1->6)-O-beta-D-galactosyl]-sn-glycerol (rxn22707; gapfilling)
H2O + beta-D-glucopyranoside, 2-[[[(1-hydroxy-6-oxo-2-cyclohexen-1-yl)carbonyl]oxy]methyl]phenyl => 2-cyclohexene-1-carboxylic acid, 1-hydroxy-6-oxo-, (2-hydroxyphenyl)methyl ester + Glucose (rxn22709; gapfilling)
O2 + benzyl-6-hydroxy-2-cyclohexene-on-oyl + Donor-H2 <=> H2O + Acceptor + 2-cyclohexene-1-carboxylic acid, 1-hydroxy-6-oxo-, (2-hydroxyphenyl)methyl ester (rxn22710; gapfilling)
H+ + Saligenin + 6-hydroxy-2-cyclohexen-one-carboxylate <=> H2O + 2-cyclohexene-1-carboxylic acid, 1-hydroxy-6-oxo-, (2-hydroxyphenyl)methyl ester (rxn22711; gapfilling)
H+ + Phenylcarbinol + 6-hydroxy-2-cyclohexen-one-carboxylate <=> H2O + benzyl-6-hydroxy-2-cyclohexene-on-oyl (rxn22712; gapfilling)
Salicylaldehyde + Donor-H2 <=> Saligenin + Acceptor (rxn22713; gapfilling)
Benzyl benzoate => benzyl-6-hydroxy-2-cyclohexene-on-oyl (rxn22714; gapfilling)
Phenylcarbinol => Saligenin (rxn22715; gapfilling)
NADPH + O2 + H+ + Benzoate => NADP + 6-hydroxy-2-cyclohexen-one-carboxylate (rxn22716; gapfilling)
NADPH + 2 O2 + 2 H+ + Benzaldehyde => H2O + NADP + 6-hydroxy-2-cyclohexen-one-carboxylate (rxn22717; gapfilling)
2 D-Galactosyl-12-diacyl-glycerols <=> 1,2-Diacyl-sn-glycerol + CPD-10363 (rxn22718; gapfilling)
4,4'-diapolycopen-4,4'-dioic acid <=> 4,4'-diapolycopen-4,4'-dioic acid glycosyl diester (rxn22720; gapfilling)
Benzaldehyde => Salicylaldehyde (rxn22721; gapfilling)
Pyruvate + Aminopentol <=> L-Alanine + (3S,5R,10S,12R,14R,15S,16S)-3,5,10,14,15-pentahydroxy-12,16-dimethylicosan-2-one (rxn22728; gapfilling)
Delta-GalA-rhamnogalacturonan <=> 2-O-(4-deoxy-beta-L-threo-hex-4-enopyranuronosyl)-alpha-L-rhamnopyranose + D-galacturonate-rhamnogalacturonan (rxn22730; gapfilling)
H2O + beta-D-4-Deoxy-delta4-GlcA-(1->4)-beta-D-Glc-(1->4)-alpha-L-Rha-(1->3)-beta-D-Glc <=> 5-keto-4-deoxyuronate + beta-D-Glc-(1->4)-alpha-L-Rha-(1->3)-beta-D-Glc (rxn22732; gapfilling)
Formate + Oxidized-hydrogenase-3 <=> CO2 + 6 H+ + Reduced-hydrogenase-3 (rxn22734; gapfilling)
7 H+ + Reduced-hydrogenase-3 <=> H2 + Oxidized-hydrogenase-3 (rxn22735; gapfilling)
NADPH + H+ + Propenal => NADP + Propanal (rxn22745; gapfilling)
H2O + CELLULOSE <=> Cellotetraose (rxn22748; gapfilling)
NADPH + H+ + (Z)-but-2-enal => NADP + Butanal (rxn22750; gapfilling)
NADPH + H+ + (Z)-but-2-enal <=> NADP + (Z)-2-buten-1-ol (rxn22762; gapfilling)
ATP + 2-trans,6-trans-Farnesol => ADP + H+ + trans,trans-Farnesyl phosphate (rxn22765; gapfilling)
FADH2 + 2,5-Dichlorohydroquinone <=> FAD + 2 H+ + 2,5-DCHQ (rxn22770; gapfilling)
FAD + 5-Chloro-1,2,4-trihydroxybenzene => H+ + FADH2 + 5-chlorohydroxyquinone (rxn22771; gapfilling)
S-Adenosyl-L-methionine + Phosphatase-2A-leucine <=> S-Adenosyl-homocysteine + Phosphatase-2A-leucine-methyl-ester (rxn22773; gapfilling)
H2O + Phosphatase-2A-leucine-methyl-ester <=> H+ + Methanol + Phosphatase-2A-leucine (rxn22776; gapfilling)
Phosphoenolpyruvate + D-Man-beta-(1->4)-GlcA-beta-(1->2)-D-Man-alpha-(1->3)-D-Glc-beta-(1->4)-D-Glc-alpha-1-diphospho-ditrans,octacis-undecaprenol => Phosphate + 4,6-CH3(COO-)C-D-Man-beta-(1->4)-GlcA-beta-(1->2)-D-Man-alpha-(1->3)-D-Glc-beta-(1->4)-D-Glc-alpha-1-diphospho-ditrans,octacis-undecaprenol (rxn22778; gapfilling)
Squalene 2,3-oxide => tirucalla-7,24-diene-3beta-ol (rxn22780; gapfilling)
H2O + Sphingomyelins <=> Sphingosyl-phosphocholine + Fatty-Acids (rxn22785; gapfilling)
H2O + H+ + Glucosyl-Cermaides <=> D-Glucosylsphingosine + Fatty-Acids (rxn22786; gapfilling)
S-Adenosyl-L-methionine + 1,2-Diacyl-sn-glycerol <=> H+ + 5-Methylthioadenosine + Diacylglycerolhomoserines (rxn22792; gapfilling)
3 S-Adenosyl-L-methionine + Diacylglycerolhomoserines <=> 3 S-Adenosyl-homocysteine + 3 H+ + Diacylglycerol-NNN-trimethylhomoserines (rxn22794; gapfilling)
O2 + 2-Oxoglutarate + Feruloyl-CoA => CO2 + Succinate + 6'-hydroxyferuloyl-CoA (rxn22795; gapfilling)
O2 + 2 Ubiquinols <=> 2 H2O + 2 Ubiquinones (rxn22798; gapfilling)
O2 + 2-Oxoglutarate + Methylated-DNA-Bases <=> CO2 + Succinate + Formaldehyde + H+ + Nucleobases-in-DNA (rxn22814; gapfilling)
H2O + 7,8-dihydroneopterin 2',3'-cyclic phosphate => H+ + Dihydroneopterin phosphate (rxn22815; gapfilling)
H2O + 7,8-dihydroneopterin 2',3'-cyclic phosphate => H+ + 7,8-dihydro-D-neopterin 2'-phosphate (rxn22816; gapfilling)
H2O + 7,8-dihydro-D-neopterin 2'-phosphate <=> Phosphate + Dihydroneopterin (rxn22817; gapfilling)
ATP + CoA + Malonate => PPi + AMP + Malonyl-CoA (rxn22818; gapfilling)
ATP + H+ + Malonate + ACP => PPi + AMP + Malonyl-acyl-carrierprotein- (rxn22819; gapfilling)
2 Malonyl-acyl-carrierprotein- => 2 CO2 + Acetoacetyl-ACP + ACP (rxn22820; gapfilling)
Acetyl-CoA + n-Butanol => CoA + Butyl acetate (rxn22822; gapfilling)
Acetyl-CoA + Ethanol => CoA + Ethyl acetate (rxn22823; gapfilling)
e- + 2 2,2'-azino-bis-(3-ethylbenzothiazoline-6-sulfonate) radical cation <=> 2 H+ + 2 2,2'-azino-bis-(3-ethylbenzothiazoline-6-sulfonate) (rxn22824; gapfilling)
Tyrosol + UDP-GLUCOSE <=> UDP + H+ + Salidroside (rxn22830; gapfilling)
S-Adenosyl-L-methionine + tRNA-Containing-N2-Methylguanine-10 <=> S-Adenosyl-homocysteine + H+ + tRNA-Containing-N2-dimethylguanine-10 (rxn22831; gapfilling)
S-Adenosyl-L-methionine + tRNA-Containing-N2-Methylguanine-26 <=> S-Adenosyl-homocysteine + H+ + tRNA-Containing-N2-dimethylguanine-26 (rxn22834; gapfilling)
S-Adenosyl-L-methionine + tRNA-Containing-N2-Methylgua-26-Gua27 <=> S-Adenosyl-homocysteine + H+ + tRNA-Containing-N2-Dimethylgua-26-Gua27 (rxn22837; gapfilling)
S-Adenosyl-L-methionine + tRNA-Containing-N2-Dimethylgua-26-Gua27 <=> S-Adenosyl-homocysteine + H+ + tRNA-Containing-N2-Dimetgua-26-MeGua27 (rxn22838; gapfilling)
S-Adenosyl-L-methionine + tRNA-Containing-N2-Dimetgua-26-MeGua27 <=> S-Adenosyl-homocysteine + H+ + tRNA-Containing-N2-DiMeGua-26-DiMeGua27 (rxn22839; gapfilling)
2 1,2-Diacyl-sn-glycerol <=> CPD-409 + Triacylglycerols (rxn22841; gapfilling)
1-18:3-2-18:2-phosphatidylcholine <=> 2 H+ + 1,2-(9Z,12Z,15Z-octadecatrienoyl)-sn-glycero-3-phosphocholine (rxn22844; gapfilling)
1-(9Z,12Z-octadecadienoyl)-2-(9Z,12Z,15Z-octadecatrienoyl)-sn-glycero-3-phosphocholine <=> 2 H+ + 1,2-(9Z,12Z,15Z-octadecatrienoyl)-sn-glycero-3-phosphocholine (rxn22845; gapfilling)
1-18:2-2-18:1-phosphatidylcholine <=> 2 H+ + 1,2-(9Z,12Z-octadecadienoyl)-sn-glycero-3-phosphocholine (rxn22848; gapfilling)
1,2-(9Z,12Z-octadecadienoyl)-sn-glycero-3-phosphocholine <=> 2 H+ + 1-18:3-2-18:2-phosphatidylcholine (rxn22849; gapfilling)
1-(9Z-octadecenoyl)-2-(9Z,12Z-octadecadienoyl)-sn-glycero-3-phosphocholine <=> 2 H+ + 1,2-(9Z,12Z-octadecadienoyl)-sn-glycero-3-phosphocholine (rxn22850; gapfilling)
1,2-(9Z,12Z-octadecadienoyl)-sn-glycero-3-phosphocholine <=> 2 H+ + 1-(9Z,12Z-octadecadienoyl)-2-(9Z,12Z,15Z-octadecatrienoyl)-sn-glycero-3-phosphocholine (rxn22851; gapfilling)
1-18:2-2-18:1-phosphatidylcholine <=> 2 H+ + 1-18:3-2-18:1-phosphatidylcholine (rxn22852; gapfilling)
1-18:3-2-18:1-phosphatidylcholine <=> 2 H+ + 1-18:3-2-18:2-phosphatidylcholine (rxn22853; gapfilling)
1-(9Z-octadecenoyl)-2-(9Z,12Z-octadecadienoyl)-sn-glycero-3-phosphocholine <=> 2 H+ + 1-(9Z-octadecenoyl)-2-(9Z,12Z,15Z-octadecatrienoyl)-sn-glycero-3-phosphocholine (rxn22854; gapfilling)
1-(9Z-octadecenoyl)-2-(9Z,12Z,15Z-octadecatrienoyl)-sn-glycero-3-phosphocholine <=> 2 H+ + 1-(9Z,12Z-octadecadienoyl)-2-(9Z,12Z,15Z-octadecatrienoyl)-sn-glycero-3-phosphocholine (rxn22855; gapfilling)
1-16:0-2-18:2-phosphatidylcholine <=> 2 H+ + 1-16:0-2-18:3-phosphatidylcholine (rxn22857; gapfilling)
D-Glucose => Amylotriose (rxn22859; gapfilling)
2 O2 + Lycopene => 2 pseudoionone + 4,9-dimethyldodeca-2,4,6,8,10-pentaene-1,12-dial (rxn22863; gapfilling)
2 O2 + Lycopene => Sulcatone + pseudoionone + (2E,4E,6E,8E,10E,12E,14E)-4,8,13-trimethylhexadeca-2,4,6,8,10,12,14-heptaenedial (rxn22865; gapfilling)
dTDP-4-oxo-2,6-dideoxy-alpha-D-glucose + NAD-P-OR-NOP <=> H+ + dTDP 1-ester with (6R)-5,6-dihydro-4-hydroxy-6-methyl-5-oxo-2H-pyran + NADH-P-OR-NOP (rxn22871; gapfilling)
S-Adenosyl-L-methionine + TDP-N-monodesmethyl-D-forosamine => S-Adenosyl-homocysteine + H+ + dTDP-D-forosamine (rxn22873; gapfilling)
15-cis-Phytoene + 2 Acceptor <=> zeta-Carotene + 2 Donor-H2 (rxn22876; gapfilling)
zeta-Carotene + 2 Acceptor <=> Lycopene + 2 Donor-H2 (rxn22877; gapfilling)
Neurosporene + Acceptor <=> Lycopene + Donor-H2 (rxn22878; gapfilling)
15-cis-Phytoene + 5 Acceptor <=> 3,4-Dehydrolycopene + 5 Donor-H2 (rxn22879; gapfilling)
15-cis-Phytoene + 4 Acceptor <=> Lycopene + 4 Donor-H2 (rxn22880; gapfilling)
H2O + neo-lambda-carrahexaose => neo-lambda-carratetraose + neo-lambda-carrabiose (rxn22896; gapfilling)
Ornithine + (R)-3-Hydroxyacyl-[acyl-carrier protein] <=> ACP + LYSO-ORNITHINE-LIPIDS (rxn22899; gapfilling)
Acyl-[acyl-carrier protein] + LYSO-ORNITHINE-LIPIDS <=> ACP + ORNITHINE-LIPIDS (rxn22900; gapfilling)
H2O + 1,2-Diacyl-sn-glycerol <=> Fatty-Acids + Monoacylglycerols (rxn22902; gapfilling)
H2O + neocarratetraose 4-O-sulfate => 3,6-anhydro-alpha-D-galactopyranosyl-(1->3)-4-O-sulfo-D-galactose + neocarrabiose (rxn22903; gapfilling)
H2O + neocarratetraose 4-O-disulfate => Sulfate + H+ + neocarratetraose 4-O-sulfate (rxn22904; gapfilling)
H2O + CPD-409 <=> Glycerol + Fatty-Acids (rxn22905; gapfilling)
H2O + 2-Acylglycero-Phosphocholines <=> Lecithin + Fatty-Acids (rxn22906; gapfilling)
H2O + 3,6-anhydro-alpha-D-galactopyranosyl-(1->3)-4-O-sulfo-D-galactose => Sulfate + H+ + neocarrabiose (rxn22907; gapfilling)
NADPH + O2 + H+ + Justicidin B => H2O + NADP + Diphyllin (rxn22908; gapfilling)
H2O + Alkylamines + 2 Cytochromes-C550-Ox <=> NH3 + 2 H+ + Aldehydes + 2 Cytochromes-C550-Red (rxn22909; gapfilling)
Reduced riboflavin + NAD-P-OR-NOP <=> H+ + Riboflavin + NADH-P-OR-NOP (rxn22910; gapfilling)
NAD + Secondary-Alcohols <=> NADH + H+ + LONG-CHAIN-KETONE (rxn22912; gapfilling)
NADP + Reduced coenzyme F420 <=> NADPH + H+ + coenzyme F420-2 (rxn22913; gapfilling)
NAD + 7(8)-dihydrojusticidin B => NADH + H+ + Justicidin B (rxn22916; gapfilling)
H2O + H+ + Charged-ASN-tRNAs <=> L-Asparagine + ASN-tRNAs (rxn22923; gapfilling)
H+ + Carboxyadenylated-MPT-synthases + Persulfurated-L-cysteine-desulfurases <=> AMP + L-Cysteine-Desulfurases + Thiocarboxylated-MPT-synthases (rxn22934; gapfilling)
O2 + H+ + 1-Methylxanthine + NADH-P-OR-NOP <=> H2O + Formaldehyde + XAN + NAD-P-OR-NOP (rxn22941; gapfilling)
2 H+ + Acetaldehyde + Cytochromes-C-Reduced => Ethanol + Cytochromes-C-Oxidized (rxn22945; gapfilling)
ATP + GTP + H+ + p-his-tRNAS <=> PPi + AMP + pppGp-his-tRNAs (rxn22954; gapfilling)
GTP + App-his-tRNAs <=> AMP + H+ + pppGp-his-tRNAs (rxn22956; gapfilling)
TPP + Pyruvate-dehydrogenase-acetylDHlipoyl => 2-Hydroxyethyl-ThPP + Pyruvate-dehydrogenase-lipoate (rxn22957; gapfilling)
O2 + H+ + Theophylline + NADH-P-OR-NOP <=> H2O + Formaldehyde + 1-Methylxanthine + NAD-P-OR-NOP (rxn22958; gapfilling)
H2O + NAD + Phosphonoacetaldehyde <=> NADH + 2 H+ + Fosfonet (rxn22959; gapfilling)
Agmatine + S-Adenosylmethioninamine <=> H+ + 5-Methylthioadenosine + N1-aminopropylagmatine (rxn22960; gapfilling)
H2O + N1-aminopropylagmatine => Urea + Spermidine (rxn22961; gapfilling)
trans-2-cis-5-dienoyl-CoA <=> trans-3-cis-5-dienoyl-CoA (rxn22965; gapfilling)
trans-3-cis-5-dienoyl-CoA <=> TETRADEHYDROACYL-COA (rxn22966; gapfilling)
NADPH + TETRADEHYDROACYL-COA <=> NADP + Trans-3-enoyl-CoAs (rxn22968; gapfilling)
H+ + Phosphonoacetaldehyde + Aminated-Amine-Donors <=> Ciliatine + Deaminated-Amine-Donors (rxn22969; gapfilling)
Glycine + gamma-Glu-Cys-gamma-Glu-Cys-beta-Ala => GSH + gamma-L-Glutamyl-L-cysteinyl-beta-alanine (rxn22971; gapfilling)
H2O + S-Substituted-Glutathione <=> Glycine + S-Substituted-Glutamyl-Cysteine (rxn22976; gapfilling)
H2O + S-Substituted-Glutamyl-Cysteine <=> L-Glutamate + S-Substituted-L-Cysteines (rxn22977; gapfilling)
Malonyl-CoA + S-Substituted-L-Cysteines <=> CoA + H+ + N-Malonyl-L-Cysteine-S-Conjugate (rxn22978; gapfilling)
3 O2 + 3 2-Oxoglutarate + L-Arginine + 3 H+ => 3 H2O + 7 CO2 + Succinate + 1-Pyrroline-5-carboxylate + 2 Ethylene + Guanidine (rxn22979; gapfilling)
L-hydroxyarginine => H2O + H+ + 1-Pyrroline-5-carboxylate + Guanidine (rxn22980; gapfilling)
O2 + 2-Oxoglutarate + L-Arginine => CO2 + Succinate + L-hydroxyarginine (rxn22981; gapfilling)
4-methylthio 2-oxobutyrate + Hydrogen oxide => 2 CO2 + MTTL + Ethylene (rxn22982; gapfilling)
H2O2 + H+ + Fe+2 => H2O + Fe+3 + Hydrogen oxide (rxn22983; gapfilling)
2 O2- + 2 Fe+3 => 2 O2 + 2 Fe+2 (rxn22984; gapfilling)
H2O + Chitobiose <=> Acetate + 2-acetamido-4-O-(2-amino-2-deoxy-beta-D-glucopyranosyl)-2-deoxy-D-glucose (rxn22985; gapfilling)
H2O + 2-acetamido-4-O-(2-amino-2-deoxy-beta-D-glucopyranosyl)-2-deoxy-D-glucose <=> N-Acetyl-D-glucosamine + GLUM (rxn22987; gapfilling)
ADP + GLUM => AMP + H+ + D-Glucosamine phosphate (rxn22988; gapfilling)
Aporhodopsins + Retinal-IRBPs <=> H2O + IRBPs + Rhodopsins (rxn22989; gapfilling)
Retinol + Cellular-Retinol-Binding-Proteins <=> CRPB-all-trans-Retinol (rxn22990; gapfilling)
Retinol + Retinol-Binding-Proteins <=> RPB-Retinol (rxn22991; gapfilling)
H2O + All-trans-Retinyl-Esters <=> 11-cis-Retinol + Fatty-Acids (rxn22992; gapfilling)
NAD + 11C-Retinol-RALBPs <=> NADH + H+ + 11C-Retinal-RALBPs (rxn22993; gapfilling)
hn + Rhodopsins <=> Metarhodopsins-II (rxn22994; gapfilling)
H2O + Metarhodopsins-II <=> Retinal + Aporhodopsins (rxn22995; gapfilling)
11-cis-Retinol + Retinaldehyde-binding-proteins <=> 11C-Retinol-RALBPs (rxn22998; gapfilling)
11C-Retinal-RALBPs <=> 11-cis-Retinal + Retinaldehyde-binding-proteins (rxn22999; gapfilling)
Acetyl-CoA + Propionyl-CoA <=> CoA + beta-ketovaleryl-CoA (rxn23003; gapfilling)
Lecithin + CRPB-11-Cis-Retinol <=> 11-Cis-Retinyl-Esters + 2-Acylglycero-Phosphocholines + Cellular-Retinol-Binding-Proteins (rxn23004; gapfilling)
H2O + 11-Cis-Retinyl-Esters <=> 11-cis-Retinol + Fatty-Acids (rxn23005; gapfilling)
CoA + hexanal + NAD-P-OR-NOP <=> H+ + Hexanoyl-CoA + NADH-P-OR-NOP (rxn23006; gapfilling)
ATP + CoA + 3-Methylthiopropionate => PPi + AMP + 3-S-methylthiopropionyl-CoA (rxn23009; gapfilling)
FAD + 3-S-methylthiopropionyl-CoA <=> FADH2 + methylthioacryloyl-CoA (rxn23010; gapfilling)
H2O + All-trans-Retinyl-Esters <=> H+ + Retinol + Long-Chain-Fatty-Acids (rxn23012; gapfilling)
H2O + All-trans-Retinyl-Esters <=> 13-cis-Retinol + Fatty-Acids (rxn23013; gapfilling)
NAD + 13-cis-Retinol <=> NADH + H+ + (2Z,4E,6E,8E)-3,7-dimethyl-9-(2,6,6-trimethylcyclohex-1-en-1-yl)nona-2,4,6,8-tetraenal (rxn23014; gapfilling)
11-cis-Retinal + IRBPs <=> Retinal-IRBPs (rxn23015; gapfilling)
NAD + CRPB-all-trans-Retinol <=> NADH + H+ + CRPB-all-trans-Retinal (rxn23017; gapfilling)
H2O + Adenosine 5'-phosphoramidate => NH3 + AMP (rxn23019; gapfilling)
H2O + NAD + CRPB-all-trans-Retinal <=> NADH + H+ + Tretin M + Cellular-Retinol-Binding-Proteins (rxn23020; gapfilling)
H2O + Arsenite + 2 Cytochromes-C-Oxidized <=> 3 H+ + Arsenate + 2 Cytochromes-C-Reduced (rxn23021; gapfilling)
2 H+ + Persulfurated-L-cysteine-desulfurases + Sulfur-Acceptors <=> L-Cysteine-Desulfurases + Sulfurated-Sulfur-Acceptors (rxn23022; gapfilling)
H+ + L-Cysteine + Sulfur-Acceptors <=> L-Alanine + Sulfurated-Sulfur-Acceptors (rxn23023; gapfilling)
NH3 + ribose-5-phosphate + Glyceraldehyde3-phosphate => 4 H2O + Phosphate + Pyridoxal phosphate + H+ (rxn23024; gapfilling)
H+ + 4-Hydroxybutyryl-CoA + NADH-P-OR-NOP <=> CoA + 4-hydroxybutanal + NAD-P-OR-NOP (rxn23026; gapfilling)
H+ + 4-hydroxybutanal + NADH-P-OR-NOP <=> 1,4 butylene glycol + NAD-P-OR-NOP (rxn23029; gapfilling)
NADPH + O2 + ent-kauran-17-oate => H2O + NADP + H+ + ent-kaur-19-al-17-oate (rxn23032; gapfilling)
NADPH + O2 + ent-kaur-19-al-17-oate => H2O + NADP + ent-kauran-17,19-dioate (rxn23033; gapfilling)
NADPH + O2 + H+ + ent-Kaurene => H2O + NADP + ent-kauran-17-oate (rxn23034; gapfilling)
NADPH + O2 + ent-kaur-15-en-17-oate => H2O + NADP + H+ + ent-kaur-15-en-19-al-17-oate (rxn23035; gapfilling)
NADPH + O2 + ent-kaur-15-en-19-al-17-oate => H2O + NADP + ent-kaur-15-en-17,19-dioate (rxn23036; gapfilling)
NADPH + O2 + 4-(5,5-dimethylcyclohex-1-en-1-yl)cyclohex-1-ene-1-carbaldehyde => H2O + NADP + 4-(5,5-dimethylcyclohex-1-en-1-yl)-cyclohex-1-ene-1-carboxylic acid (rxn23038; gapfilling)
4-(5,5-dimethylcyclohex-1-en-1-yl)-cyclohex-1-ene-1-carboxylic acid => (4S)-4-(5,5-dimethylcyclohex-1-en-1-yl)-4-hydroxycyclohex-1-ene-1-carboxylic acid (rxn23039; gapfilling)
4-(5,5-dimethylcyclohex-1-en-1-yl)-cyclohex-1-ene-1-carboxylic acid => -4-(6-hydroxy-5,5-dimethylcyclohex-1-en-1-yl)cyclohex-1-ene-1-carboxylic acid (rxn23040; gapfilling)
Acceptor + 4-(5,5-dimethylcyclohex-1-en-1-yl)-cyclohex-1-ene-1-carboxylic acid <=> 4-(5,5-dimethylcyclohex-1-en-1-yl)cyclohexa-1,3-diene-1-carboxylic acid + Donor-H2 (rxn23041; gapfilling)
2 H+ + 4-Amino-2-methyl-5-diphosphomethylpyrimidine + 2-[(2R,5Z)-2-Carboxy-4-methylthiazol-5(2H)-ylidene]ethyl phosphate => CO2 + PPi + Thiamine phosphate (rxn23043; gapfilling)
H2O + 2 O2 + RH <=> H+ + 2 O2- + Alcohols (rxn23046; gapfilling)
H+ + Adenylated-ThiS-Proteins + Persulfurated-L-cysteine-desulfurases <=> AMP + L-Cysteine-Desulfurases + Thiocarboxyadenylated-ThiS-Proteins (rxn23050; gapfilling)
H2O + Chitobiose <=> 2 N-Acetyl-D-glucosamine (rxn23055; gapfilling)
H2O + chitotriose <=> N-Acetyl-D-glucosamine + Chitobiose (rxn23056; gapfilling)
Phosphate + Chitobiose <=> N-Acetyl-D-glucosamine + N-Acetyl-alpha-D-glucosamine 1-phosphate (rxn23058; gapfilling)
H2O + 2-(acetylamino)-4-O-(2-amino-2-deoxy-beta-D-glucopyranosyl)-2-deoxy-beta-D-glucopyranose <=> Acetate + 2-amino-4-O-(2-amino-2-deoxy-beta-D-glucopyranosyl)-2-deoxy-beta-D-glucopyranose (rxn23059; gapfilling)
1-butenesulfenate <=> (Z)-butanethiol-S-oxide (rxn23063; gapfilling)
Ethanol + Fatty-Acyl-CoA <=> CoA + Fatty-acid-ethyl-esters (rxn23066; gapfilling)
NAD + DIHYDRO-SPHINGOSINE <=> NADH + H+ + 3-Dehydrosphinganine (rxn23068; gapfilling)
H2O + DMAPP => PPi + methylbutenol (rxn23076; gapfilling)
O2 + 2-Oxoglutarate + 1-deoxypentalenate => CO2 + Succinate + 11beta-hydroxy-1-deoxypentalenate (rxn23079; gapfilling)
NADPH + O2 + Pentalen-13-al => H2O + NADP + 1-deoxypentalenate (rxn23080; gapfilling)
NADPH + O2 + H+ + pentalenolactone F => 2 H2O + NADP + PA 132 (rxn23081; gapfilling)
NADPH + O2 + H+ + 1-deoxy-11-oxopentalenate => H2O + NADP + pentalenolactone D (rxn23082; gapfilling)
O2 + 2-Oxoglutarate + pentalenolactone E => CO2 + Succinate + pentalenolactone F (rxn23083; gapfilling)
NADPH + O2 + H+ + [4-(5,5-dimethylcyclohex-1-en-1-yl)-cyclohex-1-en-1-yl] methanol => 2 H2O + NADP + 4-(5,5-dimethylcyclohex-1-en-1-yl)cyclohex-1-ene-1-carbaldehyde (rxn23085; gapfilling)
NAD + 11beta-hydroxy-1-deoxypentalenate <=> NADH + H+ + 1-deoxy-11-oxopentalenate (rxn23086; gapfilling)
H2O2 + 2 Linoleate => 2 H+ + 9,10-epoxy-12-cis-octadecenoate + 12,13-epoxy-9-cis-octadecenoate (rxn23087; gapfilling)
O2 + 2-Oxoglutarate + pentalenolactone D => H2O + CO2 + Succinate + pentalenolactone E (rxn23088; gapfilling)
NADPH + O2 + H+ + 1-deoxy-11-oxopentalenate => H2O + NADP + neopentalenolactone D (rxn23089; gapfilling)
O2 + 2-Oxoglutarate + neopentalenolactone D => H2O + CO2 + Succinate + neopentalenolactone E (rxn23090; gapfilling)
O2 + 2-Oxoglutarate + neopentalenolactone E => CO2 + Succinate + neopentalenolactone F (rxn23091; gapfilling)
neopentalenolactone F <=> neopentalenoketolactone (rxn23092; gapfilling)
Ornithine => L-N-delta-acetylornithine (rxn23093; gapfilling)
H2O + NAD + (2E)-Octenoyl-CoA <=> NADH + H+ + 3-Oxooctanoyl-CoA (rxn23095; gapfilling)
(S)-pyrethrolone => 12-OPDA (rxn23097; gapfilling)
H2O + chitotriose <=> Acetate + N,N''-diacetylchitotriose (rxn23099; gapfilling)
NADP + Enoxolone <=> NADPH + H+ + 3-Oxoglycyrrhetinate (rxn23104; gapfilling)
NADP + Lithocholate <=> NADPH + H+ + 3-Oxo-5beta-cholanate (rxn23106; gapfilling)
Cholestenone + Acceptor <=> cholest-dien-3-one + Donor-H2 (rxn23107; gapfilling)
NAD + Cholesterol <=> NADH + H+ + cholest-5-en-3-one (rxn23108; gapfilling)
cholest-5-en-3-one <=> Cholestenone (rxn23109; gapfilling)
Malonyl-CoA + 2-naphthol glucoside => CoA + 2-naphthol 6'-O-malonylglucoside (rxn23110; gapfilling)
2-Naphthol + UDP-GLUCOSE <=> UDP + H+ + 2-naphthol glucoside (rxn23111; gapfilling)
Malonyl-CoA + 1-naphthol glucoside => CoA + 1-naphthol 6'-O-malonylglucoside (rxn23113; gapfilling)
1-Naphthol + UDP-GLUCOSE <=> UDP + H+ + 1-naphthol glucoside (rxn23114; gapfilling)
NADH + O2 + H+ + Cholesterol => H2O + NAD + 26-Hydroxycholesterol (rxn23117; gapfilling)
ATP + CoA + 3-oxocholest-4-en-26-oate => PPi + AMP + 3-oxocholest-4-en-26-oyl-CoA (rxn23118; gapfilling)
Acceptor + 3-oxocholest-4-en-26-oyl-CoA <=> 3-oxocholest-4,24-dien-26-oyl-CoA + Donor-H2 (rxn23119; gapfilling)
CoA + 3,24-dioxocholest-4-en-26-oyl-CoA <=> Propionyl-CoA + 3-oxochol-4-en-24-oyl-CoA (rxn23122; gapfilling)
Acceptor + 3-oxochol-4-en-24-oyl-CoA <=> 3-oxochol-4,22-dien-24-oyl-CoA + Donor-H2 (rxn23123; gapfilling)